A biochemical reaction

Equation
2-Oxoglutarate + Oxygen <=> Ethylene + 3 CO2 + H2O

Compounds
  H2O (C00001, H2O)
  Oxygen (C00007, O2)
  CO2 (C00011, CO2)
  2-Oxoglutarate (C00026, C5H6O5)
  Ethylene (C06547, C2H4)

Substrate-product pairs
  2-Oxoglutarate / Ethylene (RC02650)

Name of this reaction: 2-oxoglutarate:oxygen oxidoreductase (decarboxylating, ethylene-forming)
KEGG reaction R09784

Enzymes
  2-oxoglutarate dioxygenase (ethene-forming) (EC 1.13.12.19)

Comment
  2-oxoglutarate-dependent ethylene/succinate-forming enzyme (catalyzing R09784 and R09785 at the rate of 2:1)

Cross-references
  RHEA: 31526
